PCDHB2: pathway-derived functional interactions
Reactome functional interaction network. Organism: Homo sapiens.

PCDHB2 is acted on by [catalysis, same complex, shared input] CTNNB1.
PCDHB2 is functionally linked, without direction, to [same complex, shared input] ACTA1, ACTA2, ACTB, ACTBL2, ACTC1, ACTG1, ACTG2, CTNNA2.
PCDHB2 is functionally linked, without direction, to [same complex] CTNNA1, CTNNA3, CTNNAL1.
PCDHB2 is functionally linked, without direction, to [shared input] CDH1, CDH10, CDH11, CDH12, CDH13, CDH15, CDH16, CDH17, CDH18, CDH19, CDH20, CDH22, CDH23, CDH24, CDH3, CDH4, CDH5, CDH6, CDH7, CDH8, CDH9, CDHR1, CDHR2, CELSR1, CELSR2, CELSR3, DCHS1, FAT1, FAT2, PCDH1, PCDH10, PCDH11X, PCDH11Y, PCDH12, PCDH15, PCDH20, PCDH7, PCDH8, PCDH9, PCDHA1, PCDHA10, PCDHA11, PCDHA12, PCDHA13, PCDHA2, PCDHA3, PCDHA4, PCDHA5, PCDHA6, PCDHA7, PCDHA8, PCDHA9, PCDHAC1, PCDHAC2, PCDHB1, PCDHB10, PCDHB11, PCDHB12, PCDHB13, PCDHB14, PCDHB15, PCDHB16, PCDHB3, PCDHB4, PCDHB5, PCDHB6, PCDHB7, PCDHB8, PCDHGA1, PCDHGA10, PCDHGA11, PCDHGA12, PCDHGA2, PCDHGA3, PCDHGA5, PCDHGA6, PCDHGA7, PCDHGA8, PCDHGB1, PCDHGB2, PCDHGB4, PCDHGB6, PCDHGB7, PCDHGC3, PCDHGC4, PCDHGC5.